Organism: Homo sapiens
EC: 3.6.1.62, 3.6.1.64
Location: Nucleus; Nucleus; nucleolus; nucleoplasm
General function: Involved in hydrolase activity
Specific function: RNA-decapping enzyme that binds specifically to U8 snoRNA. Part of the U8 snoRNP complex that is required for the accumulation of mature 5.8S and 28S rRNA. Has diphosphatase activity and removes m7G and m227G caps from U8 snoRNA. Has broad substrate specificity with manganese or cobalt as cofactor and can act on various RNA species (in vitro).
Domains: NUDIX (PF00293)

Reactions
M(7)G5'ppp5'-mRNA+Water = m(7)GDP+5'-phospho-mRNA (experimental data)

Associated metabolites
Cobalt; Magnesium; Manganese; Water

Pathways
RNA degradation (map03018)

Gene Ontology
Biological process: XDP catabolic process; snoRNA catabolic process; positive regulation of double-strand break repair; positive regulation of cell cycle process; negative regulation of rRNA processing; IDP catabolic process; dITP catabolic process; adenosine to inosine editing; mRNA catabolic process; positive regulation of cell proliferation
Cellular component: cytoplasm; nucleoplasm; nucleolus
Function: catalytic activity; hydrolase activity
Molecular function: mRNA binding; XTP binding; ITP binding; cobalt ion binding; nucleotide phosphatase activity; dITP diphosphatase activity; m7G(5')pppN diphosphatase activity; metalloexopeptidase activity; snoRNA binding; magnesium ion binding; protein homodimerization activity; GTP binding; manganese ion binding

References
PMID 14702039, PMID 15489334, PMID 16641997, PMID 15053875, PMID 17567574

Protein: U8 snoRNA-decapping enzyme (gene NUDT16, UniProt Q96DE0, HMDBP08236, locus 3q22.1); also called Nucleoside diphosphate-linked moiety X motif 16, Nudix motif 16, U8 snoRNA-binding protein H29K, m7GpppN-mRNA hydrolase